Organism: Acidithiobacillus ferrooxidans (strain ATCC 53993 / BNL-5-31) (Leptospirillum ferrooxidans (ATCC 53993))

Sub-pathway: L-methionine from L-homocysteine (MetE route)
Step 1 of 1: 5-methyltetrahydropteroyltriglutamate--homocysteine methyltransferase, gene metE (Lferr_0465), UniProt B5ELU7, EC 2.1.1.14
  5-methyltetrahydropteroyltri-L-glutamate + L-homocysteine = tetrahydropteroyltri-L-glutamate + L-methionine [RHEA:21196]
  Cofactors: Zn(2+)
  Function: Catalyzes the transfer of a methyl group from 5-methyltetrahydrofolate to homocysteine resulting in methionine formation.
  Evidence for the pathway: by sequence model

Sub-pathway: O-succinyl-L-homoserine from L-homoserine
Step 1 of 1: Homoserine O-succinyltransferase, gene metXS (Lferr_0469), UniProt B5ELV1, EC 2.3.1.46
  L-homoserine + succinyl-CoA = O-succinyl-L-homoserine + CoA [RHEA:22008]
  Location: Cytoplasm
  Evidence for the pathway: by sequence model

Pathway: L-methionine biosynthesis via de novo pathway (amino-acid biosynthesis) in Acidithiobacillus ferrooxidans (strain ATCC 53993 / BNL-5-31) (Leptospirillum ferrooxidans (ATCC 53993)).
